# KHDRBS1
Type: protein
Organism: Homo sapiens
Identifier: Q07666
Protein name: KH domain-containing, RNA-binding, signal transduction-associated protein 1

Curated causal relations that act on it:
CHUK (Inhibitor of nuclear factor kappa-B kinase subunit alpha) up-regulates the activity of KHDRBS1 by phosphorylation.
  Evidence (PMID 23715268; Homo sapiens): Sam68 is phosphorylated by IKKα in the nucleus.

FYN (Tyrosine-protein kinase Fyn) up-regulates the activity of KHDRBS1 by phosphorylation.
  Evidence (PMID 17371836; Homo sapiens): The tyrosine kinase Fyn modulates Sam68 mediated alternative splicing of Bcl-x mRNA. Tyrosine phosphorylation of Sam68 by Fyn inverted this effect and favored the Bcl-x(L) splice site selection.

INSR (Insulin receptor) up-regulates the activity of KHDRBS1 by phosphorylation.
  Evidence (PMID 11604231; Homo sapiens): Thus, Tyr phosphorylation of Sam68 by IR could modulate its association with the splicing machinery in a similar way to that described for p59 fyn, and this way, it could influence splice site selection.

MAPK1 (Mitogen-activated protein kinase 1) up-regulates KHDRBS1 by phosphorylation at Thr72 (PLLPPSAtGPDATVG), Ser58 (SRGGARAsPATQPPP), Thr84 (TVGGPAPtPLLPPSA).
  Evidence (PMID 12478298; Homo sapiens): In support of this assumption, purified gst_sam68 protein was phosphorylated by recombinant erk2we found that sam68 mutated in ser 58, thr 71 and thr 84 showed the same extent of impairment in induced exon inclusion as did sam68 mutated in all s/tp sites

PTK6 (Protein-tyrosine kinase 6) up-regulates KHDRBS1 by phosphorylation.
  Evidence (PMID 10913193; Homo sapiens, breast cancer cell): Sik/brk is the first identified tyrosine kinase that can phosphorylate sam68 and regulate its activity within the nucleus, where it resides during most of the cell cycle

SRC (Proto-oncogene tyrosine-protein kinase Src) up-regulates the activity of KHDRBS1 by phosphorylation.
  Evidence (PMID 15039213; Homo sapiens): 26 In particular, Sam68 was shown to play a scaffold role in Src kinase activated pathways, 16,27 and tyrosine phosphorylation of Sam68 by Src kinases triggers the release of bound RNA and might allow translational activation.

BANP (Protein BANP) down-regulates the activity of KHDRBS1 by binding.
  Evidence (PMID 26080397; Homo sapiens, HeLa cell): SMAR1 Interacts with Sam68 in a Signal-Dependent Manner. HDAC6 in complex with SMAR1 deacetylates Sam68. Here, we document that SMAR1, in cooperation with histone deacetylase 6 (HDAC6), interacts with Sam68 and maintains it in a deacetylated state, concomitantly inhibiting the inclusion of CD44 alternate exons.

CDK1 (Cyclin-dependent kinase 1) acts, with unknown effect, on KHDRBS1 by phosphorylation at Thr317 (RGALVRGtPVRGAIT).
  Evidence (PMID 9315091; Homo sapiens): Phosphorylation of sam68 by purified cdc2.

PTK6 (Protein-tyrosine kinase 6) acts, with unknown effect, on KHDRBS1 by phosphorylation at Tyr435 (ARPVKGAyREHPYGR), Tyr440 (GAYREHPyGRY), Tyr443 (REHPYGRy).
  Evidence (PMID 16179349; Homo sapiens): We show that BRK phosphorylates Sam68 on all three tyrosines in the nuclear localization signal.
  Evidence (PMID 16179349; Homo sapiens, HeLa cell): We show that BRK phosphorylates Sam68 on all three tyrosines in the nuclear localization signal.  Tyrosine 440 was identified as a principal modulator of Sam68 localization and this site was phosphorylated in response to EGF treatment in human breast tumor cell lines.